GATA4: pathway-derived functional interactions
Reactome functional interaction network. Organism: Homo sapiens.

- GATA4 is acted on by [expression control] CTBP2, SUZ12, TCF12.
- GATA4 is functionally linked, without direction, to [same complex, same reaction, shared input] ISL1, MIXL1.
- GATA4 is functionally linked, without direction, to [same complex, shared input] CTNNB1, EOMES, FOXA2, GATA6, HEY1, HEY2, LDB1, LEF1, MEF2C, NKX2-5, NR5A1, SMAD1, SMAD2, SMAD3, SMAD4, SOX9, TBX20, TBXT, TCF7L2, WT1, ZFPM1, ZFPM2.
- GATA4 is functionally linked, without direction, to [same complex] HIPK1, HIPK2.
- GATA4 is functionally linked, without direction, to [same reaction] FOXF1, KAT2B, MESP1, PAX6, SMYD1, TBX1, TBX5, WWTR1.